DPT: innate immunity interactions
Curated in InnateDB. Organism: Homo sapiens.

- VDR transcriptionally up-regulates DPT (transcriptional regulation; DPT DNA). electrophoretic mobility supershift assay, PMID 17547532